VPS33B (Homo sapiens): relations recorded in Comparative Toxicogenomics Database

VPS33B is affected by (-)-epigallocatechin 3-gallate [PMID 22079256]; 2,2',4,4'-Tetrabromodiphenyl ether [PMID 31675489]; 2,2',5,5'-tetrachlorobiphenyl [PMID 36804509]; 2,4,6-tribromophenol [PMID 31675489]; 2,4-dibromophenyl 2,4,6-tribromophenyl ether [PMID 31675489]; 3,3',5,5'-tetrabromobisphenol A [PMID 31675489]; N,N,N',N'-tetrakis(2-pyridylmethyl)ethylenediamine [PMID 12756304]; Resveratrol [PMID 23557933]; acrolein [PMID 32699268]; alpha-pinene [PMID 32699268]; benzo[a]pyrene [PMID 27901495]; bisphenol A [PMID 31675489]; carbamazepine [PMID 25979313]; copper(II) sulfate [PMID 19549813]; decabromodiphenyl ether [PMID 31675489]; ethyl methanesulfonate [PMID 23649840]; formaldehyde [PMID 23649840]; ivermectin [PMID 32959892]; methyl methanesulfonate [PMID 23649840]; ozone [PMID 32699268]; perfluorooctanoic acid [PMID 36326898]; potassium chromate [PMID 22079256]; sunitinib [PMID 31533062]; valproic acid [PMID 25979313]; volatile organic compound [PMID 32699268].
VPS33B is affected by zinc sulfate [PMID 12756304].